# The Pore-forming Synthetic Cyclic Peptide (PSCP) Family (TC 1.D.47)

Transporter Classification Database family. Class 1: Channels/Pores; subclass 1.D: Non-Ribosomally Synthesized Channels.

Amino acid composition determines the ability of cyclic peptides to form transmembrane channels in lipid bilayers. The self-assembly of alt-(l,d)-alpha-cyclic octapeptides has been investigated (Danial et al., 2015). Cyclic peptides comprising d-leucine, alternating with different combinations of l-azidolysine, l-lysine (Alloc), l-lysine and l-tryptophan were synthesized, and the sizes of pores formed via self-assembly of these molecules in lipid bilayers was elucidated using large unilamellar vesicle fluorescence assays and dynamic light scattering. Pore formation was examined in large unilamellar vesicles made up of egg yolk phosphatidylcholine or Escherichia coli total lipid extracts. Cyclic peptides with charged side chains form large pores while those with neutral side chains form unimeric pores. Cyclic peptides that consist of non-symmetric amino acid configurations possess higher membrane activity than the cyclic peptides with a symmetric amino acid configuration. Peptide amphiphilicity plays vital roles in selective partitioning between bilayers that consist of different lipid compositions (Danial et al., 2015). The antimicrobial (bacterial and fungal) efficacy of cyclic alpha- and beta-peptides incorporated in polyurethane coatings has been evaluated (Lu et al. 2023).